Network representations of the differentially expressed genes presented in pathway analysis
CD4 T-cell transcriptome analysis reveals aberrant regulation of STAT3 and Wnt signaling pathways in rheumatoid arthritis: evidence from a case–control study. Hua Ye, et al. Arthritis Res Ther. 2015;17(1):76. PMC4392874, F2

Network representations of the differentially expressed genes presented in pathway analysis. Genes are represented as individual nodes. The biologic relation between two nodes is represented as an edge (line). The node size indicates the importance of a gene module in relation to other modules. The color of the node indicates upregulated (red) or downregulated (green) genes.

Automatic matches of the figure's words to Homo sapiens gene names (unchecked): MAP2K7, TP53, STK4, CCND1, MYC, ETS1, IFNG, SMAD2, DUSP10, TNFRSF10A, BCL2, ARRB1, VEGFA, TNFSF10, XCR1, MAP2K1, RAC1, WASL, INSR, RHOA, CR1, CXCR1, FOS, JUN, EGFR, ERBB2, PLA2G2D, IRS1, PRKCZ, PRKACA, IL11RA, PTPN11, GRB2, CBL, RASGRP1, IL2RG, GSK3B, PI3, PRKACB, KRAS, PLCG1, PIK3R1, MRAS, SRC, LYN, RRAS2, ZAP70, PPARD, CSNK2B, CSK, GNB1, ADCY4, PDPK1, PLCB1, MTOR, RPS6KB1, PRKAA1
Automatic matches of the figure's words to Mus musculus gene names (unchecked): Map2k7, Stk4, Ccnd1, Myc, Ets1, Ifng, Smad2, Dusp10, Bcl2, Arrb1, Vegfa, Mapk1, Tnfsf10, Xcr1, Map2k1, Rac1, Wasl, Insr, Rhoa, Cxcr1, Fos, Jun, Egfr, Erbb2, Pla2g2d, Irs1, Prkcz, Prkaca, Ptpn11, Grb2, Cbl, Rasgrp1, Il2rg, Gsk3b, Prkacb, Kras, Plcg1, Pik3r1, Mras, Prkca, Cp2, Src, Lyn, Rras2, Zap70, Ppard, Csnk2b, Csk, Gnb1, Adcy4, Pdpk1, Plcb1, Mtor, Rps6kb1, Prkaa1
